MUC3A: innate immunity interactions
Curated in InnateDB. Organism: Homo sapiens.

HIF1A interacts with MUC3A (physical association; MUC3A dna). chromatin immunoprecipitation assays, epithelial cell, cervical cancer cell line, PMID 16823775
TFF3 interacts with MUC3A (physical association; MUC3A dna). coimmunoprecipitation, epithelial cell, colonic adenocarcinoma cell line, PMID 16823775